# B cells
Organism: Homo sapiens
Source: CellTypist, cell subtype

Members (10):
1. CD19, CD74, CD79A, HBA2, HBG2, HLA-DQA2, HLA-DRA, HLA-DRB1, MS4A1, PTMA